Automatic matches of the figure's words to Homo sapiens gene names (unchecked): KLHL27, MICB, MICA

Caption: Mechanism underlying γδ T cell killing of tumours: γδ T cell receptor (TCR) interacts with isopentenyl pyrophosphate (IPP) generated through the mevalonate pathway in tumours. Bisphosphonates inhibits farnesyl pyrophosphate synthase (FPPS) leading to increased endogenous pool of IPP and dimethylalleyl pyrophosphate (DMAPP) in tumour cells. γδ T cells recognize heat shock proteins (HSPs) and MHC class I chain-related molecules (MICA/B) or UL-16 binding protein ULBP expressed on tumour cells via their TCR and natural killer group 2, member D protein (NKG2D) receptors, respectively. Perforin released from activated γδ T cells lyse the tumour cell. γδ T cells can also kill tumour cells through antibody dependent cellular cytotoxicity (ADCC). γδ T cells expressing CD16 (FCγRIII) interacts with tumour associated antigens (TAA) via specific monoclonal antibodies and mediate ADCC. Cytokines like interferon-γ (IFN-γ) and tumor necrosis factor-α (TNF-α) released by γδ T cells can recruit other immune cells (bystander effect).
Paper: Targeting gamma delta T cells for cancer immunotherapy: bench to bedside. Dimpu Gogoi, et al. Indian J Med Res. 2013 Nov;138(5):755-761. PMC3928706, F1
Pathway figure: Mechanism underlying GD T cell killing of tumours: GD T cell receptor (TCR) interacts with isopentenyl pyrophosphate (IPP) generated through the mevalonate pathway in tumours
